Moderate-intensity continuous training (MICT) increases intracellular calcium (Ca2+) levels in neurons through the NMDA receptor
The Impact of High-Intensity Interval Training on Brain Derived Neurotrophic Factor in Brain: A Mini-Review. Alberto Jiménez-Maldonado, et al. Front Neurosci. 2018;12:839. PMC6246624, F1

(A) Moderate-intensity continuous training (MICT) increases intracellular calcium (Ca2+) levels in neurons through the NMDA receptor. Intracellular Ca2+ increases the activity of calmodulin dependent kinase II (CaMKII), triggering the activation of the MAPK/ERK/MSK cascade signaling, resulting in the increase of the expression and phosphorylation of cAMP response element-binding protein (CREB). Finally, CREB enhance the Bdnf transcription. This molecular mechanism described above result in a higher BDNF protein, the neurotrophin is released by the neuron to induce transcription of cognitive genes. The present model is based on Gomez-Pinilla’s studies (). (B) MICT enhances the mitochondrial activity in neurons. Higher mitochondrial activity increases reactive oxygen species (ROS) from complexes I and III. The change in ROS levels modify and regulate a wide of signaling process including the CREB-BDNF signaling pathway. Once activated, BDNF regulates a positive feedback mechanism to induce the cognitive genes transcription. Additionally, the aerobic exercise increases the calcium concentration in neurons; this ion through the calpain and xanthine oxidase increases the ROS that consequently increase the CREB’s activation and Bdnf expression. (C) Exercise performed at high intensity (≥80% HRmax) activates several metabolic pathways in muscle (including glycolysis), this condition generates a higher systemic blood lactate concentration reaching the brain, this metabolite can be oxidized by astrocytes or neurons to produce glucose (). In addition, experimental evidence indicates that lactate increase NMDA activity and intracellular Ca2+ levels in neurons. Indeed, it is possible that the lactate in neurons enhance the CaMKII activity and the MAPK/ERK/MSK signaling to induce the CREB’s activation and Bdnf expression. Finally, the BDNF activate a positive loop to induce the expression of cognitive genes ().
